ATP5O: innate immunity interactions
Curated in InnateDB. Organism: Homo sapiens.

ADRB2 physically associates with ATP5O (physical association). coimmunoprecipitation, epithelial cell, embryonic kidney cell line, PMID 23798571
CDK2 physically associates with ATP5O (physical association). coimmunoprecipitation, embryonic stem cell line, PMID 21319273
RNF2 (RING1B) physically associates with ATP5O (physical association). coimmunoprecipitation, epithelial cell, prostate gland, PMID 24457600
SUZ12 physically associates with ATP5O (physical association). anti bait coimmunoprecipitation, epithelial cell, prostate gland, PMID 24457600